UPS presynaptic pathways
Roles of ubiquitination at the synapse. Kevin F. Haas, et al. Biochim Biophys Acta. ;1779(8):495-506. PMC2668815, F1

UPS presynaptic pathways. UPS pathways regulate presynaptic differentiation and neurotransmission strength. In Drosophila and C. elegans, the large E3 ligase Highwire/Rpm-1 operates as part of a unique SCF complex that includes the F-box protein FSN-1/DsFn, which targets the MAPKKK Wallenda/DLK and regulates synaptic growth via JNK MAPK or p38 MAPK signaling, respectively. In C. elegans, Rpm-1 regulates axon termination through a separate incompletely characterized pathway. In Drosophila, Highwire also regulates presynaptic neurotransmitter release, as does targeted ubiquitination of dUNC-13, a synaptic vesicle priming protein. The APC E3 ligase complex operates presynaptically to regulate synaptic growth by targeting Liprin-α.

Possible Drosophila melanogaster genes, matched automatically to the figure's text: scf, On, Apc, Liprin-alpha
